Physiological bases of the K+ and the glutamate/GABA hypotheses of epilepsy
Physiological bases of the K+ and the glutamate/GABA hypotheses of epilepsy. Mauro DiNuzzo, et al. Epilepsy Res. ;108(6):995-1012. PMC4838019, F1

Neuronal electrical activity includes generation and propagation of axonal action potentials through opening of depolarizing Nav and hyperpolarizing Kv. Arrival of traveling depolarization at axon terminal triggers opening of Cav and entry of Ca2+, which in turn activates the secretory machinery of vesicle exocytosis. Relased transmitter (either glutamate or GABA in glutamatergic or GABAergic neurons, respectively) binds to postsynaptic receptors (GLURs or GABAA/B) thereby producing depolarizing excitatory or hyperpolarizing inhibitory ion fluxes on postsynaptic neurons. Depolarization is eventually amplified and propagated in dendrites by Nav and Kv. Transmitter molecules are readily taken up mainly by astrocytes via the relative transporter proteins (EAATs or GATs) and then returned back to neurons in the glutamate-glutamine cycle (note that GABA is converted to glutamate by astrocytic GABA-T). Cycling of neurotransmitter strictly requires the action of astrocyte-specific GS. Inhibition of GS by MSO and/or loss-of-function during epilepsy-induced astrocytosis determines the depletion of presynaptic transmitter molecules and accumulation of glutamate in astrocytes. High glutamate levels in these cells result in excessive channeling of glutamate in TCA cycle and dowstreaming stimulation of gluconeogenic pathway (e.g. PEPCK and FBPase). The activation of FBPase is correlated with new synthesis of aberrant glycogen molecules called polyglucosans, which are partly insoluble and thus inaccessible to degrading enzymes. Ion gradients are primarily re-established by action of NKA in both neurons and astrocytes. However, astrocytic NKA is poised for reuptake of neuronally released K+, a process requiring glycogenolysis. Thus, defective glycogenolysis due to accumulation of polyglucosans impairs astrocytic K+ uptake. Excess extracellular K+ shifts neuronal membrane potential towards chronically depolarized values and possibly initiates and perpetuates the epileptic seizure. Note that in the figure, the stimulation of polyglucosans synthesis by glucose-6-phosphate (G6P) is present only for illustration purposes, as the exact mechanisms leading to polyglucosans synthesis are presently unknown. AQP, aquaporin; Cav, voltage-gated Ca2+ channel; Cx, connexin; EAATs, excitatory amino acid transporters; FBPase, fructose-1,6-bisphosphatase; GAD, glutamate decarboxylase; GABAA/B, GABA receptors; GABA-T, GABA transaminase; GATs, GABA transporters; GLURs, glutamate receptors; GS, glutamine synthetase; Kir, inward rectifier K+ channel; Kv, voltage-gated K+ channel; MSO, L-methionine-SR-sulfoximine; Nav, voltage-gated Na+ channel; NKA, Na+-K+-activated adenosintrisphosphatase; PAG, phosphate-activated glutaminase; PEPCK, phosphoenolpyruvate carboxykinase; SNARE, soluble N-ethylmaleimide-sensitive factor attachment protein receptor; SNAT, sodium-coupled neutral amino acid transporter; TCA, tricarboxylic acid cycle; VGAT, vesicular GABA transporter; VGLUT, vesicular glutamate transporter.
